Compound-target-pathway network
Revealing the active ingredients and mechanism of P. sibiricumm in non-small-cell lung cancer based on UPLC-Q-TOF-MS/MS, network pharmacology, and molecular docking. Kaili Guo, et al. Heliyon. 2024 Apr 15;10(7). PMC11015457, F9

Compound-target-pathway network. Green circle nodes represent chemical compounds, yellow quadrilateral nodes represent targets, and orange circle nodes represent pathways. (For interpretation of the references to color in this figure legend, the reader is referred to the Web version of this article.)

Possible Homo sapiens genes, matched automatically to the figure's text: FGF2, TERT, KIT, PPARA, PIK3CA, FGF3, KDR, THRA, STAT3, MAP2K1, EGFR, PPARG, PARP1, GRB2, JUN, THRB, SRC, MAPK14, PRKCA, MTOR, HSP90AA1, SIRT1, TNF, ESR1, AR, MMP9, IL2, CASP3, PTGS2, CDK1, TH, VEGFA, 100187907, BCL2, MDM2, RAF1, IGF1R, MDM4, PTPRC
